EC 1.1.1.284: S-(hydroxymethyl)glutathione dehydrogenase (BRENDA) (part 6 of 11)

Protein in Mus musculus: class III alcohol dehydrogenase [Foglio 1996]; studied in [Uotila 1974, Staab 2008b, Sanghani 2009, Gomes 2013]; Adh5 (P28474) [Casin 2018]
Substrates and products in Mus musculus: formaldehyde + glutathione + NAD+ -> S-formylglutathione + NADH + H+ [Foglio 1996, Uotila 1974]; S-nitrosoglutathione + NADH + H+ -> ? [Sanghani 2009]
Cofactors in Mus musculus: NAD+ [Foglio 1996, Uotila 1974, Staab 2008b]; NADH [Sanghani 2009]
Inhibitors (-) in Mus musculus: 3-[1-(4-acetylphenyl)-5-phenyl-1H-pyrrol-2-yl]propanoic acid (3-[1-(4-acetylphenyl)-5-phenyl-1H-pyrrol-2-yl]propanoic acid and 4-([2-[(2-cyanobenzyl)sulfanyl]-4-oxothieno[3,2-d]pyrimidin-3(4H)-yl]methyl)benzoic acid are more effective than 5-chloro-3-[2-[(4-ethoxyphenyl)(ethyl)amino]-2-oxoethyl]-1H-indole-2-carboxylic acid in inhibiting GSNOR inside the cells, dependence of S-nitrosothiols accumulation on the concentration of compound) [Sanghani 2009]; 4-([2-[(2-cyanobenzyl)sulfanyl]-4-oxothieno[3,2-d]pyrimidin-3(4H)-yl]methyl)benzoic acid (3-[1-(4-acetylphenyl)-5-phenyl-1H-pyrrol-2-yl]propanoic acid and 4-([2-[(2-cyanobenzyl)sulfanyl]-4-oxothieno[3,2-d]pyrimidin-3(4H)-yl]methyl)benzoic acid are more effective than 5-chloro-3-[2-[(4-ethoxyphenyl)(ethyl)amino]-2-oxoethyl]-1H-indole-2-carboxylic acid in inhibiting GSNOR inside the cells, dependence of S-nitrosothiols accumulation on the concentration of compound. 4-([2-[(2-cyanobenzyl)sulfanyl]-4-oxothieno[3,2-d]pyrimidin-3(4H)-yl]methyl)benzoic acid increases the nitrosylation of cellular proteins in RAW264.7 cells in a time-dependent manner) [Sanghani 2009]; 5-chloro-3-[2-[(4-ethoxyphenyl)(ethyl)amino]-2-oxoethyl]-1H-indole-2-carboxylic acid (3-[1-(4-acetylphenyl)-5-phenyl-1H-pyrrol-2-yl]propanoic acid and 4-([2-[(2-cyanobenzyl)sulfanyl]-4-oxothieno[3,2-d]pyrimidin-3(4H)-yl]methyl)benzoic acid are more effective than 5-chloro-3-[2-[(4-ethoxyphenyl)(ethyl)amino]-2-oxoethyl]-1H-indole-2-carboxylic acid in inhibiting GSNOR inside the cells, dependence of S-nitrosothiols accumulation on the concentration of compound) [Sanghani 2009]; GSNOR inhibitors may be novel tools for regulating nitric oxide bioactivity and assessing the role of S-nitrosothiols in vivo [Sanghani 2009]; 3-(5-(4-(1H-imidazol-1-yl) phenyl)-1-(4-carbamoyl-2-methylphenyl)-1H-pyrrol-2-yl) propionic acid (N6022, a specific and potent GSNO-R inhibitor. N6022 inhibits the GSNO-R-mediated metabolism of GSNO and formaldehyde in the heart) [Casin 2018]
Function in Mus musculus: physiological function (formaldehyde toxicity in Adh3 null mutant mice is significantly increased relative to that in wild-type mice. Adh3-deficient mice demonstrate significantly decreased levels of all-trans-retinoic acid in serum, providing evidence for the involvement of ADH3 in retinoic acid formation in vivo) [Staab 2008b]; physiological function (GSNOR limits nitric oxide-mediated suppression of NF-kappaB and activation of soluble guanylyl cyclase) [Sanghani 2009]; malfunction (mesenchymal stem cells deficient in GSNOR exhibit markedly diminished capacity for vasculogenesis in an in vitro Matrigel tubeforming assay and in vivo relative to wild-type cells. This decrease is associated with downregulation of the PDGF receptor alpha in GSNOR-/- mesenchymal stem cells, a receptor essential for VEGF-A action in the cells. GSNOR-/- mesenchymal stem cells have a deficient capacity for endothelial differentiation due to downregulation of PDGFRalpha related to NO/GSNOR imbalance, overview) [Gomes 2013]; physiological function (S-nitrosoglutathione reductase is a denitrosylase that regulates S-nitrosylation) [Gomes 2013]; malfunction (control female hearts exhibit enhanced functional recovery and decreased infarct size vs. control males. GSNO-R inhibition reverses this sex disparity, significantly reducing injury in male hearts, and exacerbating injury in females. Similar results are obtained with male and female GSNO-R-/- hearts using ex vivo and in vivo models of I/R injury. Assessment of SNO levels using SNO-resin assisted capture reveals an increase in total SNO levels with GSNO-R inhibition in males, whereas total SNO levels remain unchanged in females. While GSNO-R inhibition significantly increases SNO at the cardioprotective Cys39 residue of NADH dehydrogenase subunit 3 in males, SNO-ND3 levels are surprisingly reduced in N6022-treated female hearts. Since GSNO-R also acts as a formaldehyde dehydrogenase, post-ischemic formaldehyde levels are examined, they are nearly 2fold higher in N6022-treated female hearts compared to non-treated hearts. The mitochondrial aldehyde dehydrogenase 2 activator, Alda-1, rescues the phenotype in GSNO-R-/- female hearts, significantly reducing infarct size. Male GSNO-R-/- mice weigh significantly less than male wild-type mice. Male GSNO-R-/- hearts show a significant reduction in infarct size compared to wild-type. GSNO-R inhibition increases post-ischemic free formaldehyde levels in female hearts, and mitochondrial aldehyde dehydrogenase 2 activation reduces I/R injury in female GSNO-R-/- hearts. But formaldehyde does not compete with SNO for the modification of common cysteine residues) [Casin 2018]
Function in Mus musculus: physiological function (protein S-nitros(yl)ation (SNO) has been implicated as an essential mediator of nitric oxide-dependent cardioprotection. Compared to males, female hearts exhibit higher baseline levels of protein SNO and associated with this, reduced susceptibility to myocardial ischemia-reperfusion (I/R) injury. Female hearts also exhibit enhanced S-nitrosoglutathione reductase (GSNO-R) activity, which would typically favor decreased SNO levels as GSNO-R mediates SNO catabolism. Since female hearts exhibit higher SNO levels, GSNO-R seems to be an essential component of sex-dependent cardioprotection in females. GSNO-R is a critical sex-dependent mediator of myocardial protein SNO and formaldehyde levels. GSNO-R activity is significantly enhanced in female hearts at baseline vs. males) [Casin 2018]
Source tissue in Mus musculus: liver [Foglio 1996, Uotila 1974]; ascites tumor cell [Uotila 1974]; RAW-264.7 cell [Sanghani 2009]; endothelial progenitor cell [Gomes 2013]; mesenchymal stem cell [Gomes 2013]; heart [Casin 2018]
Variants in Mus musculus: genetic deletion of GSNO-R. After 20 minutes of global ischemia and 60 minutes of reperfusion, contractile function is significantly impaired in male and female hearts, but post-ischemic functional recovery is significantly higher in female hearts and infarct size is reduced. Male GSNO-R-/- hearts show a significant reduction in infarct size compared to wild-type, while female GSNO-R-/- hearts show a significant increase in infarct size compared to wild-type [Casin 2018]
Names used in Mus musculus: ADH3 [Staab 2008b]; alcohol dehydrogenase 3 [Staab 2008b]; GSNO reductase [Staab 2008b]; S-nitrosoglutathione reductase [Staab 2008b, Sanghani 2009, Gomes 2013, Casin 2018]; GSNOR [Sanghani 2009, Gomes 2013]; ADH5 [Casin 2018]; alcohol dehydrogenase class-3 (UniProt) [Casin 2018]; GSNO-R [Casin 2018]

Protein in Zea mays: studied in [Wippermann 1999]; B6T6Q8 [Lindermayr 2018]
Natural substrates and products in Zea mays: the enzyme may be involved in the detoxification of long-chain lipid peroxidation products [Wippermann 1999]; S-nitrosoglutathione + NAD(P)H + H+ => GSSG + ammonia + NAD(P)+ [Lindermayr 2018]
Substrates and products in Zea mays: 10-hydroxydodecanoic acid + glutathione + NAD+ -> ? [Wippermann 1999]; 12-hydroxydodedecanoic acid + glutathione + NAD+ -> 12-oxododecanoic acid + ? [Wippermann 1999]; formaldehyde + glutathione + NAD+ -> S-formylglutathione + NADH + H+ (the true substrate is a hemimercaptal, S-hydroxymethylglutathione, spontaneously formed from formaldehyde and glutathione) [Wippermann 1999]; octanol + glutathione + NAD+ -> ? (octanol-1) [Wippermann 1999]; pentanol + glutathione + NAD+ -> ? [Wippermann 1999]
Cofactors in Zea mays: NAD+ [Wippermann 1999]; NADH [Lindermayr 2018]; NADPH [Lindermayr 2018]
Metals and ions in Zea mays: Zn2+ (the enzyme is a homodimer coordinating two zinc atoms per subunit) [Lindermayr 2018]
Inhibitors (-) in Zea mays: pyrazole [Wippermann 1999]; oxidative post-translationally modification of GSNOR inhibits the activity of the enzyme suggesting a direct crosstalk between reactive oxygen species (ROS)- and reactive nitrogen species (RNS)-signaling [Lindermayr 2018]
KM in Zea mays: 0.02 mM for formaldehyde [Wippermann 1999]; 0.021 mM for formaldehyde [Wippermann 1999]; 0.031 mM for NAD+ [Wippermann 1999]; 0.037 mM for glutathione [Wippermann 1999]
Specific activity in Zea mays: 4.68 µmol/min/mg [Wippermann 1999]
Function in Zea mays: evolution (GSNOR belongs to the class III alcohol dehydrogenase family) [Lindermayr 2018]; malfunction (oxidative post-translationally modification of GSNOR inhibits the activity of the enzyme suggesting a direct crosstalk between ROS- and RNS-signaling, regulatory effects of reactive oxygen species (ROS) on GSNOR, overview. Physiological function of ROS-dependent inhibition of GSNOR) [Lindermayr 2018]; cysteine residues are targets for reversible and irreversible redox-modifications and play an important role in redox signaling. GSNOR is remarkably cysteine rich. In total plant GSNORs have 14 to 16 cysteine residues. Thirteen of them are highly conserved within plant GSNORs. Three of them (Cys10, Cys271, Cys370) are located on the protein surface making them directly accessible for post-translational modifications. Moreover, three cysteine residues (Cys47, Cys177, Cys271) are located in the substrate binding site, where Cys47 and Cys177 are coordinating the catalytic Zn2+ together with His69 and a water molecule. The structural Zn2+ is coordinated by Cys99, Cys102, Cys105, and Cys113. Accessibility and physico-chemical features of cysteine residues define their redox-reactivity and the 3-dimensional structure of GSNOR allows to identifying such surface-exposed, redox-sensitive cysteine residues [Lindermayr 2018]; physiological function (nitric oxide radical (radical NO) acts as signaling molecule in plants being involved in diverse physiological processes such as germination, root growth, stomata closing and response to biotic and abiotic stress. S-Nitrosoglutathione (GSNO) is the storage and transport form of radical NO and has a very important function in radical NO signaling since it can transfer its radical NO moiety to other proteins (trans-nitrosylation). The level of GSNO and thus the level of S-nitrosylated proteins are regulated by GSNO-reductase (GSNOR). In this way, this enzyme regulates the S-nitrosothiol levels and plays a balancing role in fine-tuning radical NO signaling) [Lindermayr 2018]
Source tissue in Zea mays: cell suspension culture [Wippermann 1999]
Subunits in Zea mays: dimer (2 * 42000, SDS-PAGE) [Wippermann 1999]; homodimer [Lindermayr 2018]
Molecular weight in Zea mays: 42000 Da (2 * 42000, SDS-PAGE) [Wippermann 1999]; 82000 Da (gel filtration) [Wippermann 1999]
pH optimum in Zea mays: 8-9.5 [Wippermann 1999]
Temperature optimum in Zea mays: 45 °C [Wippermann 1999]
Names used in Zea mays: GSNOR [Lindermayr 2018]; S-nitrosoglutathione reductase [Lindermayr 2018]

Protein in Helicobacter pylori: studied in [Justino 2014]
Substrates and products in Helicobacter pylori: 3-nitrotyrosine + NADPH + H+ -> ? + NADP+ [Justino 2014]; metronidazole + NADPH + H+ -> ? + NADP+ [Justino 2014]; nitrofurantoin + NADPH + H+ -> ? + NADP+ [Justino 2014]; nitrofurazone + NADPH + H+ -> ? + NADP+ [Justino 2014]; S-nitrosocysteine + NADPH + H+ -> ? + NADP+ [Justino 2014]; S-nitrosoglutathione + NADPH + H+ -> ? + NADP+ [Justino 2014]
Cofactors in Helicobacter pylori: FMN (0.2 FMN molecules per FrxA polypeptide chain) [Justino 2014]
KM in Helicobacter pylori: 0.0041 mM for S-nitrosoglutathione (pH 7.5, 37°C) [Justino 2014]; 0.0072 mM for S-nitrosocysteine (pH 7.5, 37°C) [Justino 2014]; 0.0143 mM for nitrofurazone (pH 7.5, 37°C) [Justino 2014]; 0.0224 mM for metronidazole (pH 7.5, 37°C) [Justino 2014]; 0.0423 mM for Nitrofurantoin (pH 7.5, 37°C) [Justino 2014]; 0.0626 mM for 3-nitrotyrosine (pH 7.5, 37°C) [Justino 2014]
kcat in Helicobacter pylori: 0.1 s-1 for 3-nitrotyrosine (pH 7.5, 37°C) [Justino 2014]; 0.5 s-1 for S-nitrosoglutathione (pH 7.5, 37°C) [Justino 2014]; 0.5 s-1 for Nitrofurantoin (pH 7.5, 37°C) [Justino 2014]; 0.6 s-1 for metronidazole (pH 7.5, 37°C) [Justino 2014]; 0.6 s-1 for S-nitrosocysteine (pH 7.5, 37°C) [Justino 2014]; 1 s-1 for nitrofurazone (pH 7.5, 37°C) [Justino 2014]
kcat/KM in Helicobacter pylori: 2.7 mM-1 s-1 for 3-nitrotyrosine (pH 7.5, 37°C) [Justino 2014]; 11 mM-1 s-1 for Nitrofurantoin (pH 7.5, 37°C) [Justino 2014]; 25 mM-1 s-1 for metronidazole (pH 7.5, 37°C) [Justino 2014]; 71 mM-1 s-1 for nitrofurazone (pH 7.5, 37°C) [Justino 2014]; 89 mM-1 s-1 for S-nitrosocysteine (pH 7.5, 37°C) [Justino 2014]; 126 mM-1 s-1 for S-nitrosoglutathione (pH 7.5, 37°C) [Justino 2014]
Function in Helicobacter pylori: physiological function (inactivation of the FrxA-encoding gene results in a strain more sensitive to S-nitrosoglutathione. FrxA contributes to the proliferation of Helicobacter pylori in macrophages and FrxA supports the virulence of the pathogen upon mouse infection) [Justino 2014]
Expression in Helicobacter pylori: up-regulated (transcription of FrxA is induced by nitrosative stress) [Justino 2014]
Subunits in Helicobacter pylori: dimer (2 * 26000, SDS-PAGE) [Justino 2014]
Molecular weight in Helicobacter pylori: 26000 Da (2 * 26000, SDS-PAGE) [Justino 2014]; 52000 Da (gel filtration) [Justino 2014]
Names used in Helicobacter pylori: FrxA [Justino 2014]

Protein in Saccharomyces cerevisiae: studied in [Rose 1966, Fernandez 1999]; class III alcohol dehydrogenase [Fernandez 1997]
Natural substrates and products in Saccharomyces cerevisiae: formaldehyde + glutathione + NAD+ -> S-formylglutathione + NADH + H+ (main enzymatic system responsible for the formaldehyde elimination) [Fernandez 1997]; formaldehyde + glutathione + NAD+ -> S-formylglutathione + NADH + H+ (enzyme is not essential but enhances the resistance against formaldehyde) [Fernandez 1999]
Substrates and products in Saccharomyces cerevisiae: formaldehyde + glutathione + NAD+ <=> S-formylglutathione + NADH + H+ [Rose 1966]; glyoxal + glutathione + NAD+ -> S-oxoacetylglutathione + NADH [Rose 1966]; methylglyoxal + glutathione + NAD+ -> S-pyruvylglutathione + NADH [Rose 1966]; S-formylglutathione + NADH <=> formaldehyde + glutathione + NAD+ [Rose 1966]; formaldehyde + glutathione + NAD+ -> S-formylglutathione + NADH + H+ (the true substrate is a hemimercaptal, S-hydroxymethylglutathione, spontaneously formed from formaldehyde and glutathione) [Fernandez 1997, Fernandez 1999]; formaldehyde + S-hydroxymethyl glutathione + NAD+ -> ? [Fernandez 1997, Fernandez 1999]
Cofactors in Saccharomyces cerevisiae: NAD+ [Rose 1966, Fernandez 1997, Fernandez 1999]; NADH [Rose 1966]; NADP+ (no activity with NADP+) [Rose 1966]
Inhibitors (-) in Saccharomyces cerevisiae: formaldehyde [Rose 1966]
KM in Saccharomyces cerevisiae: 0.068 mM for NAD+ [Rose 1966]; 0.04 mM for S-hydroxymethyl glutathione [Fernandez 1997]; 0.0025 mM for S-hydroxymethyl glutathione (mutant D267E/T269I) [Fernandez 1999]; 0.03 mM for S-hydroxymethylglutathione (wild-type enzyme) [Fernandez 1999]; 0.045 mM for NAD+ (wilde-type enzyme) [Fernandez 1999]
kcat in Saccharomyces cerevisiae: 88.3 s-1 for S-hydroxymethyl glutathione [Fernandez 1997]; 4.75 s-1 for S-hydroxymethyl glutathione (mutant D267E/T269I) [Fernandez 1999]; 51.7 s-1 for S-hydroxymethylglutathione (wild-type enzyme) [Fernandez 1999]
Specific activity in Saccharomyces cerevisiae: 0.64 µmol/min/mg [Rose 1966]
Variants in Saccharomyces cerevisiae: D267E (kinetic properties identical to that of wild-type enzyme) [Fernandez 1999]; D267E/T269I (Km-value for S-hydroxymethylglutathione is about 11fold lower than that of the wild-type enzyme, turnover-number for S-hydroxymethylglutathione is about 8fold lower than that of wild-type enzyme) [Fernandez 1999]; D269I (highly unstable enzyme, kinetic properties identical to that of wild-type enzyme) [Fernandez 1999]
Molecular weight in Saccharomyces cerevisiae: 80000 Da (non-denaturing PAGE) [Fernandez 1999]
pH optimum in Saccharomyces cerevisiae: 8 [Rose 1966]
pH range in Saccharomyces cerevisiae: 6-8.5 (active from pH 6.0 to pH 8.5) [Rose 1966]

Protein in Drosophila melanogaster: alcohol dehydrogenase III [Fernandez 1997]; studied in [Luque 1994, Staab 2008b]; gene fdh [Hou 2011]
Natural substrates and products in Drosophila melanogaster: S-nitrosoglutathione + NADH -> ? + NAD+ [Hou 2011]
Substrates and products in Drosophila melanogaster: formaldehyde + glutathione + NAD+ -> S-formylglutathione + NADH + H+ [Fernandez 1997, Luque 1994]; formaldehyde + S-hydroxymethyl glutathione + NAD+ -> ? [Fernandez 1997]
Cofactors in Drosophila melanogaster: NAD+ [Fernandez 1997, Luque 1994]; NADH [Hou 2011]
KM in Drosophila melanogaster: 0.006 mM for S-hydroxymethyl glutathione [Fernandez 1997]
kcat in Drosophila melanogaster: 16 s-1 for S-hydroxymethyl glutathione [Fernandez 1997]
Function in Drosophila melanogaster: physiological function (important ADH3 roles in embryonic development) [Staab 2008b]; malfunction (overexpression of the fdh in the central nervous system significantly increases GSNOR activity and induces visual pattern memory defects of Drosophila melanogaster. Overexpression of the fdh in the fan-shaped body induces memory defect, while overexpression in the mushroom body does not. The visual pattern memory defect can be rescued by co-expression with exogenous cGMP-dependent protein kinase) [Hou 2011]; physiological function (the enzyme controls the nitric oxide metabolism, which plays a crucial role in visual pattern memory in Drosophila melanogaster. The role of fdh in learning and memory is independent of development and is neuron-specific) [Hou 2011]
Source tissue in Drosophila melanogaster: brain (GSNOR is the sole alcohol dehydrogenase isozyme in vertebrate brains) [Hou 2011]; neuron [Hou 2011]
Variants in Drosophila melanogaster: overexpression of the fdh in the central nervous system significantly increases GSNOR activity and induces visual pattern memory defects of Drosophila melanogaster, Overexpression of fdh results in NO imbalance, thereby affecting the NO-cGMPPKG pathway and protein S-nitrosation and, ultimately, learning and memory function, regulation of protein S-nitrosation by fdh in transgenic flies, overview. elav-Gal4 driven pan-neuronal GSNOR and PKG co-expression flies restore normal memory performance completely [Hou 2011]
pH optimum in Drosophila melanogaster: 7.5 (assay at) [Hou 2011]
Temperature optimum in Drosophila melanogaster: 25 °C (assay at) [Hou 2011]
Cloning in Drosophila melanogaster: characterization of the DNA sequence of the gfd/odh genomic region containing the gene which encodes glutathione-dependent formaldehyde dehydrogenase [Luque 1994]; overexpression of the fdh in the central nervous system of transgenic Drosophila melanogaster [Hou 2011]
Names used in Drosophila melanogaster: ADH3 [Staab 2008b]; alcohol dehydrogenase 3 [Staab 2008b]; GSNO reductase [Staab 2008b]; S-nitrosoglutathione reductase [Staab 2008b]; FDH [Hou 2011]; formaldehyde dehydrogenase [Hou 2011]; GSNOR [Hou 2011]

Protein in Taiwanofungus camphoratus: D2CFJ2 [Huang 2009, Ken 2014a, Ken 2014b]
Natural substrates and products in Taiwanofungus camphoratus: S-(hydroxymethyl)glutathione + NAD+ -> S-formylglutathione + NADH + H+ [Ken 2014b]
Substrates and products in Taiwanofungus camphoratus: S-(hydroxymethyl)glutathione + NAD+ -> S-formylglutathione + NADH + H+ [Huang 2009]; S-nitrosoglutathione + NADH + H+ -> ? [Huang 2009]
Cofactors in Taiwanofungus camphoratus: NADH [Huang 2009]; NAD+ [Ken 2014b]
Activators (+) in Taiwanofungus camphoratus: glutathione (dependent on) [Ken 2014b]
KM in Taiwanofungus camphoratus: 0.28 mM for S-nitrosoglutathione (pH 8.0, 25°C) [Huang 2009]; 1.2 mM for S-(hydroxymethyl)glutathione (pH 8.0, 25°C) [Huang 2009]
Function in Taiwanofungus camphoratus: physiological function (the enzyme GFD is bifunctional. In addition to the glutathione-dependent formaldehyde dehydrogenase activity, it also functions as an effective S-nitrosoglutathione reductase presumably to safeguard against nitrosative stress) [Huang 2009]; physiological function (heterologous expression in HEK 293T cells results in higher viability and less apoptosis under nitrosative stress induced by S-nitrosoglutathione) [Ken 2014a]; physiological function (glutathione-dependent formaldehyde dehydrogenase (GFD) from Taiwanofungus camphorata plays important roles in formaldehyde detoxification and antioxidation. The enzyme is bifunctional. In addition to the GFD activity, it also functions as an effective S-nitrosoglutathione reductase (GSNOR) against nitrosative stress. Formaldehyde detoxification involves the conversion of formaldehyde to formate, which consists of three reactions: The first reaction is a spontaneous condensation reaction between formaldehyde and glutathione producing S-hydroxymethylglutathione (HMGSH). The second reaction, catalyzed by enzyme GFD, is the oxidation of HMGSH to form S-formylglutathione. In the third reaction, catalyzed by S-formylglutathione hydrolase (FGH), formate is formed and glutathione regenerated) [Ken 2014b]
Variants in Taiwanofungus camphoratus: C47S (Cys47 is crucial to GFD activity) [Ken 2014a]; C47S (site-directed mutagenesis, active site mutant) [Ken 2014b]
Cloning in Taiwanofungus camphoratus: subcloned into NdeI and NotI sites of pET-20b(+) vector and overexpressed in Escherichia coli BL21(DE)pLysS [Huang 2009]; expression in HEK 293T cell [Ken 2014a]; recombinant expression of wild-type and mutant enzymes in HEK 293T cells, transfectioon via a v-raf/v-myc oncogene-carrying retrovirus, improvement by codon optimization. The Tc-GFD protein expressed in pcGFD-O transfected 293T cells provides protection to these cells against apoptosis under GSNO induced oxidative stress, overview [Ken 2014b]
Purification in Taiwanofungus camphoratus: by Ni-NTA affinity chromatography [Huang 2009]
Names used in Taiwanofungus camphoratus: GFD [Huang 2009, Ken 2014a, Ken 2014b]; Glutathione-dependent formaldehyde dehydrogenase [Huang 2009, Ken 2014b]; GSH-FDH [Huang 2009]; GSNOR [Huang 2009]; S-nitrosoglutathione reductase [Huang 2009]; Tc-GFD (formerly named Ac-GFD) [Ken 2014b]

Protein in Nicotiana attenuata: GSNOR (E9NX75) [Wuensche 2011]; ADHIII (A0A314KZZ1) [Jahnova 2019]
Natural substrates and products in Nicotiana attenuata: in the dehydrogenase mode, GSNOR using NAD+ as a coenzyme the oxidation of S-hydroxymethylglutathione (HMGSH), spontaneously formed from formaldehyde and glutathione to S-formylglutathione, which is further hydrolyzed to glutathione and formate by S-formylglutathione hydrolase. In the reductase mode, GSNOR catalyzes the reduction of S-nitrosoglutathione (GSNO) using NADH to an unstable intermediate N-hydroxysulfinamide (GSNHOH). Depending on the local concentration of GSH, GSNHOH is either decomposed to glutathione disulfide (GSSG) and hydroxylamine at high GSH levels, or at low GSH levels spontaneously converts to glutathione sulfinamide (GSONH2), which can be hydrolyzed to glutathione sulfinic acid (GSOOH) and ammonia. Another factor involved in the regulation of GSNO turnover is the accessibility of NADH, a co-substrate in the reduction of GSNO [Jahnova 2019]; S-(hydroxymethyl)glutathione + NAD+ -> S-formylglutathione + NADH + H+ [Jahnova 2019]; S-nitrosoglutathione + NADH + H+ => GSSG + ammonia + NAD+ [Jahnova 2019]
Substrates and products in Nicotiana attenuata: plant GSNOR catalyzes the oxidation of HMGSH, geraniol, cinnamyl alcohol, omega-hydroxyfatty acids, and aliphatic alcohols with chains longer than four carbons, to corresponding aldehydes using NAD+ as a coenzyme. Short-chain alcohols, e.g. ethanol and propanol, are not enzyme substrates. In the reductase mode, plant GSNOR preferentially catalyzes the reduction of GSNO, while reactions with either aliphatic or aromatic aldehydes are insignificant [Jahnova 2019]
Cofactors in Nicotiana attenuata: GSNOR cannot use NADPH in the reduction of GSNO [Jahnova 2019]; NADH [Jahnova 2019]
Function in Nicotiana attenuata: malfunction (silencing GSNOR decreases the herbivory-induced accumulation of jasmonic acid and ethylene, two important phytohormones regulating plant defence levels, without compromising the activity of two mitogen-activated protein kinases, salicylic acid-induced protein kinase and wound-induced protein kinase) [Wuensche 2011]; physiological function (GSNOR is required for methyl jasmonate-induced accumulation of defence-related secondary metabolites (TPI, caffeoylputrescine, and diterpene glycosides) but is not needed for the transcriptional regulation of JAZ3 (jasmonate ZIM-domain 3) and TD (threonine deaminase), indicating that GSNOR mediates certain but not all jasmonate-inducible responses) [Wuensche 2011]; evolution (GSNOR is evolutionarily conserved, it is reclassified as S-(hydroxymethyl)glutathione dehydrogenase (EC 1.1.1.284). FALDH and ADH3 are identical enzymes. GSNOR also is a Zn-dependent medium-chain class III alcohol dehydrogenase (ADH3, EC 1.1.1.1). GSNOR also is glutathione-dependent formaldehyde dehydrogenase (FALDH, EC 1.2.1.1). Eukaryotic GSNORs are highly conserved and unusually cysteine-rich proteins) [Jahnova 2019]; malfunction (a potential role of GSNOR in plant resistance to herbivory Manduca sexta is examined in coyote tobacco (Nicotiana attenuata) plants using a virus-induced silencing of GSNOR. GSNOR-silenced plants are more susceptible to herbivore attack and decreased the herbivore-induced accumulation of phytohormones jasmonic acid (JA) and ethylene and activity of trypsin proteinase inhibitors) [Jahnova 2019]; physiological function (S-nitrosoglutathione reductase (GSNOR) is the master regulator of protein S-nitrosation in plant NO signaling. GSNOR functions are mediated by its enzymatic activity, which catalyzes irreversible GSNO conversion to oxidized glutathione within the cellular catabolism of nitric oxide. GSNOR is involved in the maintenance of balanced levels of reactive nitrogen species and in the control of cellular redox state. Multiple functions of GSNOR in plant development via NO-dependent and -independent signaling mechanisms and in plant defense responses to abiotic and biotic stress conditions. It is the key enzyme of the regulation of S-nitrosation and formaldehyde detoxification. Via removing GSNO, GSNOR plays a critical role in the metabolism of RNSs, in the homeostasis of intracellular levels of NO and in control of the trans-nitrosation equilibrium between S-nitrosylated proteins and GSNO, the most common low-molecular weight S-nitrosothiol. In trans-nitrosation reactions, the nitroso group is transferred among thiols on proteins and low-molecular weight peptides. GSNO reduction by GSNOR is an irreversible reaction, and the products can no longer nitrosate cellular proteins. GSNOR is a cytosolic enzyme that catalyzes the NADH-dependent reduction of GSNO, leading to the formation of glutathione disulfide (GSSG) and ammonium. GSNOR also is glutathione-dependent formaldehyde dehydrogenase (FALDH, EC 1.2.1.1). The proper substrate for FALDH is the hemithioacetal S-hydroxymethylglutathione (HMGSH), formed nonenzymatically from formaldehyde and glutathione. The enzyme is reclassified as S-(hydroxymethyl)glutathione dehydrogenase. Enzyme reactions overview. Since GSNOR cannot use NADPH in the reduction of GSNO, it is controlled by NADH availability and increasing levels of NADH are proposed to trigger the GSNO reduction. GSNOR enzymes themselves produce NADH in the process of the oxidation of formaldehyde, formaldehyde likely triggers the reduction of GSNO, regulation of the enzyme, overview. GSNOR mediates some jasmonate-dependent responses, e.g., the accumulation of defense secondary metabolites. GSNOR is involved in plant responses to cold and heat stress) [Jahnova 2019]
Expression in Nicotiana attenuata: up-regulated (the enzyme is induced in rosette sink-source transition leaves treated by the herbivore Manduca sexta, the wounding induces the enzyme which mediates biosynthesis of phytohormones jasmonic acid and ethylene, overview) [Wuensche 2011]; down-regulated (both GSNOR mRNA and protein levels are decreased in tobacco plants after treatment with jasmonic acid, the hormone implicated in the wounding signal transduction) [Jahnova 2019]
Localisation in Nicotiana attenuata: cytosol [Jahnova 2019]
Source tissue in Nicotiana attenuata: leaf [Wuensche 2011]
Variants in Nicotiana attenuata: RNAi-based gene silencing of the enzyme does not impair wounding- and simulated herbivory-induced MAPK activity but alter methyl jasmonate resposes, phenotypes, overview [Wuensche 2011]
Cloning in Nicotiana attenuata: DNA and amino acid sequence determination and analysis [Wuensche 2011]
Names used in Nicotiana attenuata: GSNOR [Wuensche 2011, Jahnova 2019]; S-nitrosoglutathione reductase [Wuensche 2011, Jahnova 2019]; ADH3 [Jahnova 2019]; FALDH [Jahnova 2019]; HMGSH dehydrogenase [Jahnova 2019]

References:
[Foglio 1996] Foglio, M.H.; Duester, G. Characterization of the functional gene encoding mouse class III alcohol dehydrogenase (glutathione-dependent formaldehyde dehydrogenase) and an unexpressed processed pseudogene with an intact open reading frame (1996), Eur. J. Biochem., 237, 496-504.
[Rose 1966] Rose, Z.B.; Racker, E. Formaldehyde dehydrogenase (1966), Methods Enzymol., 9, 357-360.
[Fernandez 1997] Fernandez, M.R.; Biosca, J.A.; Martinez, M.C.; Achkor, H.; Farres, J.; Pares, X. Formaldehyde dehydrogenase from yeast and plant: implications for the general functional and structural significance of class III alcohol dehydrogenase (1997), Adv. Exp. Med. Biol., 414, 373-381.
[Uotila 1974] Uotila, L.; Koivusalo, M. Formaldehyde dehydrogenase from human liver. Purification, properties, and evidence for the formation of glutathione thiol esters by the enzyme (1974), J. Biol. Chem., 249, 7653-7663.
[Wippermann 1999] Wippermann, U.; Fliegmann, J.; Bauw, G.; Langebartels, C.; Maier, K.; Sandermann, H.Jr. Maize glutathione-dependent formaldehyde dehydrogenase. Protein sequence and catalytic properties (1999), Planta, 208, 12-18.
[Fernandez 1999] Fernandez, M.R.; Biosca, J.A.; Torres, D.; Crosas, B.; Pares, X. A double residue substitution in the coenzyme-binding site accounts for the different kinetic properties between yeast and human formaldehyde dehydrogenases (1999), J. Biol. Chem., 274, 37869-37875.
[Luque 1994] Luque, T.; Atrian, S.; Danielsson, O.; Jornvall, H.; Gonzalez-Duarte, R. Structure of the Drosophila melanogaster glutathione-dependent formaldehyde dehydrogenase/octanol dehydrogenase gene (class III alcohol dehydrogenase). Evolutionary pathway of the alcohol dehydrogenase genes (1994), Eur. J. Biochem., 225, 985-993.
[Staab 2008b] Staab, C.A.; Hellgren, M.; Hoeoeg, J.O. Medium- and short-chain dehydrogenase/reductase gene and protein families: Dual functions of alcohol dehydrogenase 3: implications with focus on formaldehyde dehydrogenase and S-nitrosoglutathione reductase activities (2008), Cell. Mol. Life Sci., 65, 3950-3960.
[Huang 2009] Huang, C.; Ken, C.; Wen, L.; Lin, C. An enzyme possessing both glutathione-dependent formaldehyde dehydrogenase and S-nitrosoglutathione reductase from Antrodia camphorata (2009), Food Chem., 112, 795-802.
[Sanghani 2009] Sanghani, P.C.; Davis, W.I.; Fears, S.L.; Green, S.L.; Zhai, L.; Tang, Y.; Martin, E.; Bryan, N.S.; Sanghani, S.P. Kinetic and cellular characterization of novel inhibitors of S-nitrosoglutathione reductase (2009), J. Biol. Chem., 284, 24354-24362.
[Wuensche 2011] Wuensche, H.; Baldwin, I.T.; Wu, J. S-Nitrosoglutathione reductase (GSNOR) mediates the biosynthesis of jasmonic acid and ethylene induced by feeding of the insect herbivore Manduca sexta and is important for jasmonate-elicited responses in Nicotiana attenuata (2011), J. Exp. Bot., 62, 4605-4616.
[Hou 2011] Hou, Q.; Jiang, H.; Zhang, X.; Guo, C.; Huang, B.; Wang, P.; Wang, T.; Wu, K.; Li, J.; Gong, Z.; Du, L.; Liu, Y.; Liu, L.; Chen, C. Nitric oxide metabolism controlled by formaldehyde dehydrogenase (fdh, homolog of mammalian GSNOR) plays a crucial role in visual pattern memory in Drosophila (2011), Nitric Oxide, 24, 17-24.
[Gomes 2013] Gomes, S.A.; Rangel, E.B.; Premer, C.; Dulce, R.A.; Cao, Y.; Florea, V.; Balkan, W.; Rodrigues, C.O.; Schally, A.V.; Hare, J.M. S-nitrosoglutathione reductase (GSNOR) enhances vasculogenesis by mesenchymal stem cells (2013), Proc. Natl. Acad. Sci. USA, 110, 2834-2839.
[Justino 2014] Justino, M.C.; Parente, M.R.; Boneca, I.G.; Saraiva, L.M. FrxA is an S-nitrosoglutathione reductase enzyme that contributes to Helicobacter pylori pathogenicity (2014), FEBS J., 281, 4495-4505.
[Ken 2014a] Ken, C.F.; Huang, C.Y.; Wen, L.; Huang, J.K.; Lin, C.T. Modulation of nitrosative stress via glutathione-dependent formaldehyde dehydrogenase and S-nitrosoglutathione reductase (2014), Int. J. Mol. Sci., 15, 14166-14179.
[Ken 2014b] Ken, C.F.; Huang, C.Y.; Wen, L.; Huang, J.K.; Lin, C.T. Modulation of nitrosative stress via glutathione-dependent formaldehyde dehydrogenase and S-nitrosoglutathione reductase (2014), Int. J. Mol. Sci., 15, 14166-14179 .
[Casin 2018] Casin, K.M.; Fallica, J.; Mackowski, N.; Veenema, R.J.; Chan, A.; St Paul, A.; Zhu, G.; Bedja, D.; Biswal, S.; Kohr, M.J. S-Nitrosoglutathione reductase is essential for protecting the female heart from ischemia-reperfusion injury (2018), Circ. Res., 123, 1232-1243 .
[Lindermayr 2018] Lindermayr, C. Crosstalk between reactive oxygen species and nitric oxide in plants key role of S-nitrosoglutathione reductase (2018), Free Radic. Biol. Med., 122, 110-115 .
[Jahnova 2019] Jahnova, J.; Luhova, L.; Petrivalsky, M. S-nitrosoglutathione reductase - the master regulator of protein S-nitrosation in plant NO signaling (2019), Plants (Basel), 8, 48 .